Equation: a 5'-end (N(7)-methyl 5'-triphosphoguanosine)-ribonucleoside in mRNA + S-adenosyl-L-methionine = a 5'-end (N(7)-methyl 5'-triphosphoguanosine)-(2'-O-methyl-ribonucleoside) in mRNA + S-adenosyl-L-homocysteine + H(+)
Participants:
- a 5'-end (N(7)-methyl 5'-triphosphoguanosine)-ribonucleoside in mRNA: GENERIC:17167; reactive part a 5'-(N(7)-methyl 5'-triphosphoguanosine)-ribonucleoside residue (CHEBI:156461)
- S-adenosyl-L-methionine [S-adenosyl-L-methionine zwitterion]: CHEBI:59789; formula C15H23N6O5S, charge 1; SMILES C[S+](CC[C@H]([NH3+])C(=O)[O-])C[C@H]1O[C@@H](n2cnc3c(N)ncnc32)[C@H](O)[C@@H]1O
- a 5'-end (N(7)-methyl 5'-triphosphoguanosine)-(2'-O-methyl-ribonucleoside) in mRNA: GENERIC:17168; reactive part 5'-(N(7)-methyl 5'-triphosphoguanosine)-(2'-O-methyl-ribonucleoside) residue (CHEBI:167609)
- S-adenosyl-L-homocysteine [S-adenosyl-L-homocysteine zwitterion]: CHEBI:57856; formula C14H20N6O5S, charge 0; SMILES Nc1ncnc2c1ncn2[C@@H]1O[C@H](CSCC[C@H]([NH3+])C(=O)[O-])[C@@H](O)[C@H]1O
- H(+) [hydron]: CHEBI:15378; formula H, charge 1; SMILES [H+]
Reaction SMILES (left to right): *O[C@H]1[C@@H](O)[C@H](*)O[C@@H]1COP(=O)([O-])OP(=O)([O-])OP(=O)([O-])OC[C@H]1O[C@@H](N2C=[N+](C)C3=C2N=C(N)NC3=O)[C@H](O)[C@@H]1O.C[S+](CC[C@H]([NH3+])C(=O)[O-])C[C@H]1O[C@@H](N2C=NC3=C2N=CN=C3N)[C@H](O)[C@@H]1O>>*O[C@H]1[C@@H](OC)[C@H](*)O[C@@H]1COP(=O)([O-])OP(=O)([O-])OP(=O)([O-])OC[C@H]1O[C@@H](N2C=[N+](C)C3=C2N=C(N)NC3=O)[C@H](O)[C@@H]1O.NC1=NC=NC2=C1N=CN2[C@@H]1O[C@H](CSCC[C@H]([NH3+])C(=O)[O-])[C@@H](O)[C@H]1O.[H+]
Status: approved, chemically balanced.
Specific form of: a ribonucleotide in RNA + S-adenosyl-L-methionine = a 2'-O-methylribonucleotide in RNA + S-adenosyl-L-homocysteine + H(+) (RHEA:58956)
General form of 1 reaction(s):
- a 5'-end (N(7)-methyl 5'-triphosphoguanosine)-(purine-ribonucleoside) in mRNA + S-adenosyl-L-methionine = a 5'-end (N(7)-methyl 5'-triphosphoguanosine)-(2'-O-methyl-purine-ribonucleoside) in mRNA + S-adenosyl-L-homocysteine + H(+) (RHEA:19617)

Enzymes curated in Swiss-Prot (122 proteins, 122 organisms):
- Autographa californica nuclear polyhedrosis virus (AcMNPV): (P41469; experimental; PMID:12610118)
- Dengue virus type 2 (strain Puerto Rico/PR159-S1/1969) (DENV-2): (P12823; experimental; PMID:15152003)
- Dengue virus type 3 (strain Philippines/H87/1956) (DENV-3): (P27915; experimental; PMID:21147775)
- Dengue virus type 3 (strain Sri Lanka/1266/2000) (DENV-3): pol (Q6YMS4; experimental; PMID:26578813)
- Drosophila melanogaster (Fruit fly): Cmtr1 (Q9W4N2; experimental; PMID:32504809)
- Homo sapiens (Human): CMTR1 (Q8N1G2; experimental; PMID:21310715)
- Severe acute respiratory syndrome coronavirus (SARS-CoV): rep (P0C6X7; experimental; PMID:22022266, PMID:28158275)
- Trypanosoma brucei brucei (strain 927/4 GUTat10.1): MTR1 (Q38AH0; experimental; PMID:17606627)
- West Nile virus (strain NY-99) (WNV) (West Nile virus (strain NY-1999)): GP1 (Q9Q6P4; experimental; PMID:19850911, PMID:20685660)
- Ailuropoda melanoleuca (Giant panda): CMTR1 (D2HRF1; by similarity)
- Alkhumra hemorrhagic fever virus (ALKV) (Alkhurma hemorrhagic fever virus): (Q91B85; by sequence model)
- Alphamesonivirus 1 (isolate Aedes harrisoni/Cote d'Ivoire/C79/2004) (CAVV) (Cavally virus (isolate C79)): pp1ab (F8RL29; physiological direction left-to-right)
- Avian infectious bronchitis virus (strain Beaudette CK) (IBV): rep (P0C6Y2; by similarity)
- Avian infectious bronchitis virus (strain Beaudette) (IBV): rep (P0C6Y1; by similarity)
- Avian infectious bronchitis virus (strain M41) (IBV): rep (P0C6Y3; by similarity)
- Banzi virus (BANV): (C8XPA8; by sequence model)
- Bat coronavirus 133/2005 (BtCoV) (BtCoV/133/2005): rep (P0C6W1; by similarity)
- Bat coronavirus 279/2005 (BtCoV) (BtCoV/279/2005): rep (P0C6V9; by similarity)
- Bat coronavirus 512/2005 (BtCoV) (BtCoV/512/2005): rep (P0C6W0; by similarity)
- Bat coronavirus HKU3 (BtCoV) (SARS-like coronavirus HKU3): rep (P0C6W2; by similarity)
- Bat coronavirus HKU4 (BtCoV) (BtCoV/HKU4/2004): rep (P0C6W3; by similarity)
- Bat coronavirus HKU5 (BtCoV) (BtCoV/HKU5/2004): rep (P0C6W4; by similarity)
- Bat coronavirus HKU9 (BtCoV) (BtCoV/HKU9): rep (P0C6W5; by similarity)
- Bat coronavirus Rp3/2004 (BtCoV/Rp3/2004) (SARS-like coronavirus Rp3): rep (P0C6W6; by similarity)
- Bos taurus (Bovine): CMTR1 (A2VE39; by similarity)
- Bovine coronavirus (strain 98TXSF-110-ENT) (BCoV-ENT) (BCV): rep (P0C6W7; by similarity)
- Bovine coronavirus (strain 98TXSF-110-LUN) (BCoV-LUN) (BCV): rep (P0C6W8; by similarity)
- Bovine coronavirus (strain Mebus) (BCoV) (BCV): rep (P0C6W9; by similarity)
- Bovine coronavirus (strain Quebec) (BCoV) (BCV): rep (P0C6X0; by similarity)
- Bussuquara virus (BUSV): (Q32ZE0; by sequence model)
- Caenorhabditis briggsae: CBG20906 (A8XYX2)
- Caenorhabditis elegans: cmtr-1 (Q9NAA5)
- Danio rerio (Zebrafish) (Brachydanio rerio): cmtr1 (Q803R5; by similarity)
- Dengue virus type 1 (strain Brazil/97-11/1997) (DENV-1): (P27909; by sequence model)
- Dengue virus type 1 (strain Nauru/West Pac/1974) (DENV-1): (P17763; by sequence model)
- Dengue virus type 1 (strain Singapore/S275/1990) (DENV-1): (P33478; by sequence model)
- Dengue virus type 2 (isolate Thailand/0168/1979) (DENV-2): (P14337; by sequence model)
- Dengue virus type 2 (strain 16681-PDK53) (DENV-2): (P29991; by sequence model)
- Dengue virus type 2 (strain Jamaica/1409/1983) (DENV-2): (P07564; by sequence model)
- Dengue virus type 2 (strain Peru/IQT2913/1996) (DENV-2): (Q9WDA6; by sequence model)
- Dengue virus type 2 (strain Thailand/16681/1984) (DENV-2): (P29990; by sequence model)
- Dengue virus type 2 (strain Thailand/NGS-C/1944) (DENV-2): (P14340; by sequence model)
- Dengue virus type 3 (strain China/80-2/1980) (DENV-3): (Q99D35; by sequence model)
- Dengue virus type 3 (strain Martinique/1243/1999) (DENV-3): pol (Q6YMS3; by sequence model)
- Dengue virus type 3 (strain Singapore/8120/1995) (DENV-3): (Q5UB51; by sequence model)
- Dengue virus type 4 (strain Dominica/814669/1981) (DENV-4): (P09866; by sequence model)
- Dengue virus type 4 (strain Philippines/H241/1956) (DENV-4): (Q58HT7; by sequence model)
- Dengue virus type 4 (strain Singapore/8976/1995) (DENV-4): (Q5UCB8; by sequence model)
- Dengue virus type 4 (strain Thailand/0348/1991) (DENV-4): (Q2YHF0; by sequence model)
- Dengue virus type 4 (strain Thailand/0476/1997) (DENV-4): (Q2YHF2; by sequence model)
- Dictyostelium discoideum (Social amoeba): DDB_G0279593 (Q54WR1)
- Edge Hill virus (EHV): (C8XPB2; by sequence model)
- Eidolon helvum bat coronavirus CMR704-P12 (Ei-BatCoV_C704): rep (A0A2Z4EVM4; by similarity)
- Feline coronavirus (strain FIPV WSU-79/1146) (FCoV): rep (Q98VG9; by similarity)
- Fowlpox virus (strain NVSL) (FPV): OPG102 (P15916; by similarity)
- Human coronavirus 229E (HCoV-229E): rep (P0C6X1; by similarity)
- Human coronavirus HKU1 (isolate N1) (HCoV-HKU1): rep (P0C6X2; by similarity)
- Human coronavirus HKU1 (isolate N2) (HCoV-HKU1): rep (P0C6X3; by similarity)
- Human coronavirus HKU1 (isolate N5) (HCoV-HKU1): rep (P0C6X4; by similarity)
- Human coronavirus NL63 (HCoV-NL63): rep (P0C6X5; by similarity)
- Human coronavirus OC43 (HCoV-OC43): rep (P0C6X6; by similarity)
- Ilheus virus (ILHV): (Q32ZD7; by sequence model)
- Japanese encephalitis virus (strain Jaoars982) (JEV): (P32886; by sequence model)
- Japanese encephalitis virus (strain M28) (JEV): (G3FEX6; by sequence model)
- Japanese encephalitis virus (strain SA(v)) (JEV): (P19110; by sequence model)
- Japanese encephalitis virus (strain SA-14) (JEV): (P27395; by sequence model)
- Kokobera virus (KOKV): (Q32ZD5; by sequence model)
- Kunjin virus (strain MRM61C): (P14335; by sequence model)
- Kyasanur forest disease virus (KFDV): (D7RF80; by sequence model)
- Langat virus (strain TP21): (P29837; by sequence model)
- Leishmania braziliensis: LbrM35_V2.7020 (A4HQI9)
- Leishmania major: LmjF36.6660 (Q4Q089)
- Louping ill virus (LIV): (P22338; by sequence model)
- Louping ill virus (isolate Grouses/Scotland/K/1980) (LIV): (P35765; by sequence model)
- Middle East respiratory syndrome-related coronavirus (isolate United Kingdom/H123990006/2012) (MERS-CoV) (Betacoronavirus England 1): rep (K9N7C7; by similarity)
- Monkeypox virus (MPXV): OPG102 (A0A7H0DN74; by similarity)
- Mosquito cell fusing agent (CFA flavivirus): (P33515; by sequence model)
- Murine coronavirus (strain 2) (MHV-2) (Murine hepatitis virus): rep (P0C6X8; by similarity)
- Murine coronavirus (strain A59) (MHV-A59) (Murine hepatitis virus): rep (P0C6X9; by similarity)
- Murine coronavirus (strain JHM) (MHV-JHM) (Murine hepatitis virus): rep (P0C6Y0; by similarity)
- Murray valley encephalitis virus (strain MVE-1-51) (MVEV): (P05769; by sequence model)
- Mus musculus (Mouse): Cmtr1 (Q9DBC3; by similarity)
- Myxoma virus (strain Lausanne) (MYXV): OPG102 (P68544; by similarity)
- Myxoma virus (strain Uriarra) (MYXV): OPG102 (P68545; by similarity)
- Omsk hemorrhagic fever virus (OHFV): (Q7T6D2; by sequence model)
- Pacific salmon nidovirus (PsNV): rep (A0AAE6IRP8; by similarity)
- Pongo abelii (Sumatran orangutan) (Pongo pygmaeus abelii): CMTR1 (Q5R981; by similarity)
- Porcine epidemic diarrhea virus (strain CV777) (PEDV): rep (P0C6Y4; by similarity)
- Porcine transmissible gastroenteritis coronavirus (strain Purdue) (TGEV): rep (P0C6Y5; by similarity)
- Rattus norvegicus (Rat): Cmtr1 (Q5U2Z5; by similarity)
- Rocio virus (ROCV): (Q32ZD4; by sequence model)
- Severe acute respiratory syndrome coronavirus 2 (2019-nCoV) (SARS-CoV-2): rep (P0DTD1; by similarity)
- Sheeppox virus (strain KS-1) (SPPV) (Capripoxvirus (strain KS-1)): OPG102 (P19748; by similarity)
- St. louis encephalitis virus (strain MS1-7): (P09732; by sequence model)
- Swinepox virus (strain Kasza) (SWPV): OPG102 (P23334; by similarity)
- Tembusu virus (TMUV): (G1CRV4; by sequence model)
- Tick-borne encephalitis virus (strain Hypr) (TBEV): (Q01299; by sequence model)
- Tick-borne encephalitis virus European subtype (strain Neudoerfl) (NEUV) (Neudoerfl virus): (P14336; by sequence model)
- Tick-borne encephalitis virus Far Eastern subtype (strain Sofjin) (SOFV) (Sofjin virus): (P07720; by sequence model)
- Tick-borne powassan virus (strain LB) (POWV) (Powassan virus): (Q04538; by sequence model)
- Trypanosoma cruzi (strain CL Brener): Tc00.1047053506247.320 (Q4E123)
- Usutu virus (USUV): (Q5WPU5; by sequence model)
- Vaccinia virus (strain Ankara) (VACV): OPG102 (Q76ZT1; by similarity)
- Vaccinia virus (strain Copenhagen) (VACV): OPG102 (P21033; by similarity)
- Vaccinia virus (strain Western Reserve) (VACV) (Vaccinia virus (strain WR)): OPG102 (P07617)
- Variola virus (isolate Human/India/Ind3/1967) (VARV) (Smallpox virus): OPG102 (P33052; by similarity)
- Wesselsbron virus (WSLV): (C5H431; by sequence model)
- West Nile virus (WNV): (P06935; by sequence model)
- White bream virus (isolate Blicca bjoerkna L./Germany/DF24/00) (WBV): rep (Q008X6; physiological direction left-to-right; by similarity)
- Xenopus laevis (African clawed frog): cmtr1 (Q6GQ76; by similarity)
- Yellow fever virus (isolate Angola/14FA/1971) (YFV): (Q1X881; by sequence model)
- Yellow fever virus (isolate Ethiopia/Couma/1961) (YFV): (Q074N0; by sequence model)
- Yellow fever virus (isolate Ivory Coast/1999) (YFV): (Q6J3P1; by sequence model)
- Yellow fever virus (isolate Ivory Coast/85-82H/1982) (YFV): (Q98803; by sequence model)
- Yellow fever virus (isolate Uganda/A7094A4/1948) (YFV): (Q1X880; by sequence model)
- Yellow fever virus (strain 17D vaccine) (YFV): (P03314; by sequence model)
- Yellow fever virus (strain French neurotropic vaccine FNV) (YFV): (Q89277; by sequence model)
- Yellow fever virus (strain Ghana/Asibi/1927) (YFV): (Q6DV88; by sequence model)
- Yellow fever virus (strain Trinidad/TRINID79A/1979) (YFV): (Q9YRV3; by sequence model)
- Zika virus (ZIKV): (Q32ZE1; by sequence model)
- Zika virus (isolate ZIKV/Human/Cambodia/FSS13025/2010) (ZIKV): (A0A142I5B9; by sequence model)
- Zika virus (isolate ZIKV/Human/French Polynesia/10087PF/2013) (ZIKV): (A0A024B7W1; by sequence model)

Literature: PMID:701282, PMID:1058472, PMID:21310715, PMID:833934, PMID:17606627, PMID:701281, PMID:12610118, PMID:629955

Enzyme classification: EC 2.1.1.57, methyltransferase cap1
Gene Ontology function: GO:0004483 methyltransferase cap1 activity
Cross-references: MetaCyc 2.1.1.57-RXN
Rhea entry RHEA:67020.
